Caption: The biosynthetic pathway and roles of brassinosteroids (BRs) in the growth, development, and stress response of plants. The campestanol (CN)-dependent pathway: In the early C-6 oxidation pathway, CN is converted to 6-oxocampestanol (6-oxoCN), and 6-oxoCN is then converted to castasterone (CS). Additionally, in the late C-6 oxidation pathway, CN is converted to 6-deoxocastasterone (6-deoxoCS), which is converted to CS. The CN-independent pathway: 22-hydroxycampest-3-one (22-OH-3-one) is converted to 6-deoxo-3-dehydroteasterone (6-ddeoxo3DT) and 3-epi-6-deoxocastasterone (3-epi-6-deoxoCT) on different branches, and they are converted to 6-deoxotyphasterol (6-deoxoTY). The final synthesis product of different pathways is BL. BRs regulate plant growth and development by promoting seed germination, root growth, and fruit ripening, extending postharvest, and maintaining storage quality. Additionally, BRs are able to respond to different types of stress: alleviating the toxicity of Cr, overcoming salt damage, improving drought tolerance, enhancing cold tolerance, and reducing the toxicity of Cu.
Paper: Brassinosteroids in Plants: Crosstalk with Small-Molecule Compounds. Dongliang Hu, et al. Biomolecules. 2021 Dec;11(12):1800. PMC8698649, F1
Pathway figure: Brassinosteroids in Plants: Crosstalk with Small-Molecule Compounds
